An enzyme

## Reaction
* N6-(L-1,3-dicarboxypropyl)-L-lysine + NADP+ + H2O = L-lysine + 2-oxoglutarate + NADPH + H+

## Reactions in KEGG
* N6-(L-1,3-Dicarboxypropyl)-L-lysine + NADP+ + H2O <=> L-Lysine + 2-Oxoglutarate + NADPH + H+ (R00716)

## Substrates
* N6-(L-1,3-dicarboxypropyl)-L-lysine; NADP+; H2O

## Products
* L-lysine; 2-oxoglutarate; NADPH; H+

## Pathways
* Lysine degradation (map00310)
* Metabolic pathways (map01100)
* Biosynthesis of secondary metabolites (map01110)

Name of this enzyme: saccharopine dehydrogenase (NADP+, L-lysine-forming)
EC 1.5.1.8
Class: Oxidoreductases > Acting on the CH-NH group of donors > With NAD+ or NADP+ as acceptor
Systematic name: N6-(L-1,3-dicarboxypropyl)-L-lysine:NADP+ oxidoreductase (L-lysine-forming)
Also called: lysine-2-oxoglutarate reductase; lysine-ketoglutarate reductase; L-lysine-alpha-ketoglutarate reductase; lysine:alpha-ketoglutarate:TPNH oxidoreductase (epsilon-N-[gultaryl-2]-L-lysine forming); saccharopine (nicotinamide adenine dinucleotide phosphate, lysine-forming) dehydrogenase; 6-N-(L-1,3-dicarboxypropyl)-L-lysine:NADP+ oxidoreductase (L-lysine-forming)

## Orthologs
* alpha-aminoadipic semialdehyde synthase (AASS, K14157): human AASS; Arabidopsis AT4G33150

## History
* EC 1.5.1.8 created 1972

## References
* Hutzler J and Dancis J. Conversion of lysine to saccharopine by human tissues. Biochim Biophys Acta 158:62-9 (1968) PMID:4385118
* Markovitz PJ et al. Familial hyperlysinemias. Purification and characterization of the bifunctional aminoadipic semialdehyde synthase with lysine-ketoglutarate reductase and saccharopine dehydrogenase activities. J Biol Chem 259:11643-6 (1984) PMID:6434529
